Left side:
- 2 x Fe(2+) [iron(2+)]: CHEBI:29033; formula Fe, charge 2; SMILES [Fe+2]
- 2 x H2O [water]: CHEBI:15377; formula H2O, charge 0; SMILES O
- H2O2 [hydrogen peroxide]: CHEBI:16240; formula H2O2, charge 0; SMILES OO
Right side:
- 2 x iron(III) oxide-hydroxide [iron(III) oxide-hydroxide(1−)]: CHEBI:78619; formula FeO2, charge -1; SMILES O=[Fe][O-]
- 6 x H(+) [hydron]: CHEBI:15378; formula H, charge 1; SMILES [H+]
Reaction SMILES (left to right): [Fe+2].[Fe+2].[H]OO[H].[H]O[H].[H]O[H]>>O=[Fe][O-].O=[Fe][O-].[H+].[H+].[H+].[H+].[H+].[H+]
Status: approved, chemically balanced.

Literature: PMID:24380371, PMID:11254384

These participants make up RHEA:17249: 2 Fe(2+) + H2O2 + 2 H2O = 2 iron(III) oxide-hydroxide + 6 H(+)
Cross-references: EcoCyc RXN-15293; MetaCyc RXN-15293
Comment: RHEA:17249 part of RHEA:11972
